MNXR156034: 1-deoxy-D-xylulose 5-phosphate:thiol sulfurtransferase (ThiG)

Reaction: 2-[(2R,5Z)-2-Carboxy-4-methylthiazol-5(2H)-ylidene]ethyl phosphate (MNXM1091690) + Thiamine biosynthesis intermediate 1 (MNXM1094290) + 2 H2O (WATER) = Iminoglycine (MNXM1093232) + Thiamine biosynthesis intermediate 5 (MNXM1094291) + 1-deoxy-D-xylulose 5-phosphate (MNXM622)
Not balanced or not checked.
Compounds:
- 2-[(2R,5Z)-2-Carboxy-4-methylthiazol-5(2H)-ylidene]ethyl phosphate (MNXM1091690; biggM:2c4mthzep)
- Thiamine biosynthesis intermediate 1 (MNXM1094290; biggM:this)
- H2O (WATER; mnx:WATER), H2O, charge 0, SMILES [H]O[H]
- Iminoglycine (MNXM1093232; biggM:imgly)
- Thiamine biosynthesis intermediate 5 (MNXM1094291; biggM:thissh)
- 1-deoxy-D-xylulose 5-phosphate (MNXM622; chebi:57792), C5H9O7P, charge -2, SMILES CC(=O)[C@@H](O)[C@H](O)COP(=O)([O-])[O-]

The same reaction in each source database:
- BiGG DXYTST (1-deoxy-D-xylulose 5-phosphate:thiol sulfurtransferase (ThiG)): H+ + 2 H2O H2O + Thiamine biosynthesis intermediate 1 + 2-[(2R,5Z)-2-Carboxy-4-methylthiazol-5(2H)-ylidene]ethyl phosphate = 1-deoxy-D-xylulose 5-phosphate + Thiamine biosynthesis intermediate 5 + Iminoglycine
- BiGG DXYTST_h (1-deoxy-D-xylulose 5-phosphate:thiol sulfurtransferase (ThiG)): H+ + 2 H2O H2O + Thiamine biosynthesis intermediate 1 + 2-[(2R,5Z)-2-Carboxy-4-methylthiazol-5(2H)-ylidene]ethyl phosphate = 1-deoxy-D-xylulose 5-phosphate + Thiamine biosynthesis intermediate 5 + Iminoglycine
